SynGO synapse annotation of Adgrl3
GO-CAM causal activity model. Organism: Mus musculus.
Rationale: The authors describe the localization of N-terminal genetically tagged HA-tagged Latrophilin-3 from the endogenous locus. HA-Latrophilin-3 is expressed postsynaptically in excitatory neurons, a conclusion based on exemplary images shown: In hippocampal cultured neurons, HA-Latrophilin-3 was present in excitatory (positive for CamkIIa) but not inhibitory synapses (Fig. S2a). In slices of the hippocampus, HA-Latrophilin-3 colocalized with excitatory marker vGlut1 in Stratum radiatum of CA1 region (and not with inhibitory marker vGAT) (Fig. 3d, e) and was present in CA1 neurons of S. oriens (Fig. 3b). When HA-Latrophilin-3 was abolished in sparse neurons in cultures (Fig. 1b; Fig. S2b) or in CA1 region of the hippocampus (Fig. 3f,g), these neurons were absent of HA-Latrophilin-3 staining indicating postsynaptic expression.. Experimental description: Suppl. methods: Primary hippocampal cultures. Hippocampi were dissected from P0 mice.

Annotated activities:
1. activity of Adgrl3 [PMID 30792275]
   occurs in: postsynaptic membrane (part of glutamatergic synapse (part of hippocampal formation)) [PMID 30792275]

2. activity of Adgrl3 [PMID 30792275]
   occurs in: postsynaptic membrane (part of Schaffer collateral - CA1 synapse) [PMID 30792275]

Gene products: Adgrl3